Kinase: NME1 (NME/NM23 nucleoside diphosphate kinase 1)
Species: Homo sapiens
Database: PhosphoSitePlus kinase-substrate dataset
Notation: residue and position, then seven residues on each side, with modifiable residues in lower case

Substrates (2):
- PGAM1 (phosphoglycerate mutase 1): H11 YkLVLIRhGEsAWNL in His_Phos_1 (in vitro)
- NME1 (NME/NM23 nucleoside diphosphate kinase 1): H118 QVGRNIIhGsDsVEs in NDK (in vivo and in vitro); S44 GLkFMQAsEDLLkEH in NDK (in vitro); S120 GRNIIhGsDsVEsAE in NDK (in vitro)
